# FabR regulon

Organism: Vibrio salmonicida LFI1238
Source: RegPrecise 3
Regulator type: Transcription factor
Regulation mode: repressor
Size: 6 genes in 6 operons
Method: comparative genomics reconstruction; positions are relative to the first gene's start codon

Regulated operons:
- hyIII. Site: AGCTTACAGTTGTACTCT at -68 (score 5.2). Genes: hyIII (VSAL_I0049): COG1272: Predicted membrane protein hemolysin III homolog.
- COG2030. Site: GGCGAACACTTGTAAGCT at -113 (score 5.6). Genes: COG2030 (VSAL_II0497): Putative acyl dehydratase, COG2030.
- fadL. Sites: AGCGTACACGCGTACTCC at -237 (score 4.9); AACCTACACCTGTACGCT at -205 (score 5.4). Genes: fadL (VSAL_I2270): Long-chain fatty acid transport protein.
- fabA. Site: AGCGTACAAGTGTTCGCT at -53 (score 6.4). Genes: fabA (VSAL_I1556): 3-hydroxydecanoyl-[acyl-carrier-protein] dehydratase (EC 4.2.1.60).
- lcfH. Site: AGCTTACAAGTGTAAGCC at -33 (score 5.7). Genes: lcfH (VSAL_I2750): putative long-chain-fatty-acid--CoA ligase (EC 6.2.1.3).
- OLE1. Site: AGCGCACAACTGTACGCT at -35 (score 5.9). Genes: OLE1 (VSAL_II0424): Fatty acid desaturase (EC 1.14.19.1).

Biological process: Fatty acid biosynthesis
Effector: Unsaturated acyl-ACP; Unsaturated acyl-CoA
Regulator family: TetR
Regulator locus tag: VSAL_I2889
Regulog: FabR - Vibrionales
